EC 3.5.2.17: hydroxyisourate hydrolase (BRENDA)
Reaction: 5-hydroxyisourate + H2O = 5-hydroxy-2-oxo-4-ureido-2,5-dihydro-1H-imidazole-5-carboxylate
Class: Hydrolases > Acting on carbon-nitrogen bonds, other than peptide bonds > In cyclic amides
Synonyms: 5-hydroxyisourate hydrolase, ecTRP, HIU, HIU hydrolase, HIUase, HIUHase, HIUHase 1, hTTR, hydroxyisourate hydrolase, PucM, sbTTR, TLP, transthyretin, transthyretin-like protein, transthyretin-related protein, TRP, TTL, Urah
BRENDA pathways: allantoin degradation
KEGG pathways: Microbial metabolism in diverse environments; Purine metabolism
MetaCyc pathways: urate conversion to allantoin I; urate conversion to allantoin II; urate conversion to allantoin III

Protein:
- Salmonella enterica subsp. enterica serovar Dublin, Chilotilapia rhoadesii, Homo sapiens, Herbaspirillum seropedicae, Arabidopsis thaliana, Mus musculus [Hennebry 2006, Lundberg 2009, Matiollo 2009, Pessoa 2010, Stevenson 2010]
- soybean; Glycine max [Raychaudhuri 2003, Sarma 1999]
- hiuH (P76341); Escherichia coli [Lundberg 2009]
- hiuH (Q4VYA5); Salmonella enterica subsp. enterica serovar Dublin [Richardson 2015]
- HIUH (Q8S3J3) (HIUH (Q8S3J3): soybean, cv Williams); Glycine max [Raychaudhuri 2002]
- K9MS40; Branchiostoma japonicum, Oncorhynchus mykiss [Yamauchi 2018]
- KPN_01666 (A6T926); Klebsiella pneumoniae, Klebsiella pneumoniae ATCC 700721 [French 2011]
- pucM (O32142); Bacillus subtilis [Jung 2006]
- U6C7K1 (HIUHase 1); Oncorhynchus mykiss [Kasai 2013]
- urah (Q06S87); Danio rerio [Zanotti 2006, Cendron 2011]
- Urah (Q9CRB3); Mus musculus [Lee 2006]

Natural substrates and products:
- 5-hydroxyisourate + H2O -> 5-hydroxy-2-oxo-4-ureido-2,5-dihydro-1H-imidazole-5-carboxylate; Glycine max, Oncorhynchus mykiss, Branchiostoma japonicum [Raychaudhuri 2003, Raychaudhuri 2002, Sarma 1999, Kasai 2013, Yamauchi 2018]
- 5-hydroxyisourate + H2O -> 5-hydroxy-2-oxo-4-ureido-2,5-dihydro-1H-imidazole-5-carboxylate (ureide pathway); Glycine max [Raychaudhuri 2003]

Substrates and products:
- alloxan is no substrate; Glycine max [Raychaudhuri 2003]
- reaction is likely to be initiated by a water molecule that is first activated by deprotonation. The hydrogen-bonding interactions between the water molecule and residues His7 and His92 would serve to orient the water ideally for attack at C6 of the purine ring. The C-terminal serine residue, Ser108, is in position to form a hydrogen bond to His7 and may indirectly participate in catalysis by inductively activating this residue. Deprotonation of the water by His7 creates a hydroxide nucleophile that attacks C6 of the purine ring, leading to a tetrahedral oxyanion intermediate. The charge on the resulting oxyanion would be stabilized by the positively charged guanidinium group of Arg41. Arg41 from the neighboring chain helps to stabilize the charge on the oxyanion intermediate.Collapse of the oxyanion would then lead to ring opening, with the final proton coming from the nearby Arg41. The original proton abstracted from a water molecule by His7 would then be transferred to Arg41 to complete the catalytic cycle; Klebsiella pneumoniae, Klebsiella pneumoniae ATCC 700721 [French 2011]
- 5,6-diaminouracil + H2O -> ? (slow alternative substrate); Glycine max [Raychaudhuri 2003]
- 5-hydroxyisourate + H2O -> 2-oxo-4-hydroxy-4-carboxy-5-ureidoimidazoline; Klebsiella pneumoniae, Klebsiella pneumoniae ATCC 700721 [French 2011]
- 5-hydroxyisourate + H2O -> 5-hydroxy-2-oxo-4-ureido-2,5-dihydro-1H-imidazole-5-carboxylate; Bacillus subtilis, Salmonella enterica subsp. enterica serovar Dublin, Danio rerio, Mus musculus [Jung 2006, Hennebry 2006, Zanotti 2006, Lee 2006]
- 5-hydroxyisourate + H2O -> 5-hydroxy-2-oxo-4-ureido-2,5-dihydro-1H-imidazole-5-carboxylate (enzyme shows 5-hydroxyisourate hydrolase and 2-oxo-4-hydroxy-4-carboxy-5-ureidoimidazoline decarboxylase activities in vitro); Arabidopsis thaliana [Pessoa 2010]

Metals and ions:
- the enzyme is not affected by 1 mM of Cr3+, Mg2+, or Ca2+; Oncorhynchus mykiss [Kasai 2013]

Inhibitors (-):
- addition of 3His to the N-terminal end weakens 5-hydroxyisourate hydrolysis activity, whereas it enhanced T3-binding activity of R54E/Y119T mutsant enzyme; Branchiostoma japonicum, Oncorhynchus mykiss [Yamauchi 2018]
- Zn2+ (significant inhibition at 0.05 mM); Oncorhynchus mykiss [Kasai 2013]

KM:
- 0.015 mM for 5-hydroxyisourate (pH 7.2, 25°C); Glycine max [Sarma 1999]
- 0.02 mM for 5-hydroxyisourate (pH 7.5, 37°C, recombinant enzyme lacking the signal peptide); Glycine max [Raychaudhuri 2002]
- 0.026 mM for 5,6-diaminouracil (pH 7.5, 30°C); Glycine max [Raychaudhuri 2003]
- 0.093 mM for 5-hydroxyisourate (mutant S108A, pH 7.6, temperature not specified in the publication); Klebsiella pneumoniae [French 2011]
- 0.103 mM for 5-hydroxyisourate (wild-type, pH 7.6, temperature not specified in the publication); Klebsiella pneumoniae [French 2011]
- 0.195 mM for 5-hydroxyisourate (mutant R41K, pH 7.6, temperature not specified in the publication); Klebsiella pneumoniae [French 2011]
- 0.43 mM for 5-hydroxyisourate (mutant H92N, pH 7.6, temperature not specified in the publication); Klebsiella pneumoniae [French 2011]
- 11 mM for 5-hydroxyisourate (pH 7.5, 30°C); Glycine max [Raychaudhuri 2003]
- 4.4 mM for 5-hydroxyisourate (mutant H7N, pH 7.6, temperature not specified in the publication); Klebsiella pneumoniae [French 2011]

kcat:
- 0.015 s-1 for 5-hydroxyisourate (pH 7.5, 30°C); Glycine max [Raychaudhuri 2003]
- 0.21 s-1 for 5,6-diaminouracil (pH 7.5, 30°C); Glycine max [Raychaudhuri 2003]
- 0.35 s-1 for 5-hydroxyisourate (mutant H92N, pH 7.6, temperature not specified in the publication); Klebsiella pneumoniae [French 2011]
- 0.8 s-1 for 5-hydroxyisourate (mutant H7N, pH 7.6, temperature not specified in the publication); Klebsiella pneumoniae [French 2011]
- 11 s-1 for 5-hydroxyisourate (pH 7.2, 25°C); Glycine max [Sarma 1999]
- 172 s-1 for 5-hydroxyisourate (wild-type, pH 7.6, temperature not specified in the publication); Klebsiella pneumoniae [French 2011]
- 24 s-1 for 5-hydroxyisourate (pH 7.5, 37°C, recombinant enzyme lacking the signal peptide); Glycine max [Raychaudhuri 2002]
- 34.7 s-1 for 5-hydroxyisourate (mutant R41K, pH 7.6, temperature not specified in the publication); Klebsiella pneumoniae [French 2011]
- 81 s-1 for 5-hydroxyisourate (mutant S108A, pH 7.6, temperature not specified in the publication); Klebsiella pneumoniae [French 2011]

kcat/KM:
- 0.18 mM-1 s-1 for 5-hydroxyisourate (mutant H7N, pH 7.6, temperature not specified in the publication); Klebsiella pneumoniae [French 2011]
- 0.82 mM-1 s-1 for 5-hydroxyisourate (mutant H92N, pH 7.6, temperature not specified in the publication); Klebsiella pneumoniae [French 2011]
- 1700 mM-1 s-1 for 5-hydroxyisourate (wild-type, pH 7.6, temperature not specified in the publication); Klebsiella pneumoniae [French 2011]
- 180 mM-1 s-1 for 5-hydroxyisourate (mutant R41K, pH 7.6, temperature not specified in the publication); Klebsiella pneumoniae [French 2011]
- 870 mM-1 s-1 for 5-hydroxyisourate (mutant S108A, pH 7.6, temperature not specified in the publication); Klebsiella pneumoniae [French 2011]

Specific activity:
- 10 µmol/min/mg; Glycine max [Sarma 1999]
- 37650 µmol/min/mg (pH 7.0, 25°C); Herbaspirillum seropedicae [Matiollo 2009]

Function:
- evolution (evolution of transthyretin from 5-hydroxyisourate hydrolase to triiodothyronine distributor to thyroxine distributor); Salmonella enterica subsp. enterica serovar Dublin [Richardson 2015]
- evolution (sequential molecular events of functional trade-offs in 5-hydroxyisourate hydrolase before and after gene duplication led to the evolution of transthyretin during chordate diversification); Oncorhynchus mykiss, Branchiostoma japonicum [Yamauchi 2018]
- evolution (the enzyme belongs to the 5-hydroxyisourate hydrolase/transthyretin superfamily: evolutionary and functional analyses, overview. Teleosts have highly diverged genomes that resulted from whole genome duplication, which leads to an extensive diversity of paralogous genes. Transthyretin, an extracellular thyroid hormone binding protein, is thought to have evolved from an ancestral 5-hydroxyisourate hydrolase by gene duplication at some stage of chordate evolution. Phylogenetic analysis of the teleost aa sequences reveals the presence of two HIUHase subfamilies, HIUHase 1 (which has an N-terminal peroxisomal targeting signal-2) and HIUHase 2 (which does not have an N-terminal PTS2), and one transthyretin family); Oncorhynchus mykiss [Kasai 2013]
- metabolism (the enzyme catalyzes the hydrolysis of 5-hydroxyisourate in the purine degradation pathway, and transthyretin, a thyroid hormone binding protein); Oncorhynchus mykiss [Kasai 2013]
- metabolism (the enzyme is involved in urate metabolism); Oncorhynchus mykiss, Branchiostoma japonicum [Yamauchi 2018]
- metabolism (the enzymes is involved in uric acid metabolism); Salmonella enterica subsp. enterica serovar Dublin [Richardson 2015]
- physiological function (point mutation Y98Cin the gene encoding mouse HIU hydrolase, Urah, results in undetectable protein expression. Mice homozygous for this mutation develop elevated platelet counts secondary to excess thrombopoietin production and hepatomegaly. The majority of homozygous mutant mice also develop hepatocellular carcinoma, and tumor development is accelerated by exposure to radiation); Mus musculus [Stevenson 2010]

Localisation:
- peroxisome; Glycine max [Raychaudhuri 2002]
- soluble (at pH 2-12); Escherichia coli [Lundberg 2009]

Source tissue:
- tissue distribution pattern; Oncorhynchus mykiss [Kasai 2013]
- brain; Oncorhynchus mykiss [Kasai 2013]
- eye; Oncorhynchus mykiss [Kasai 2013]
- gill; Oncorhynchus mykiss [Kasai 2013]
- heart; Oncorhynchus mykiss [Kasai 2013]
- intestine; Oncorhynchus mykiss [Kasai 2013]
- kidney; Oncorhynchus mykiss [Kasai 2013]
- liver (highest enzyme level); Oncorhynchus mykiss [Kasai 2013]
- stomach; Oncorhynchus mykiss [Kasai 2013]

Variants:
- the deletion mutation DELTAYRGS greatly affects activity; Mus musculus [Lee 2006]
- D50N (shows 50% activity of the wild type enzyme); Danio rerio [Zanotti 2006]
- E199A (activity is reduced 400fold relative to wild-type); Glycine max [Raychaudhuri 2003]
- E199A (site-directed mutagenesis, mutant devoid of detectable catalytic activity); Glycine max [Raychaudhuri 2002]
- E408A (mutant with no activity); Glycine max [Raychaudhuri 2003]
- E408A (site-directed mutagenesis, mutant devoid of detectable catalytic activity); Glycine max [Raychaudhuri 2002]
- H101A (10% of wild-type activity); Herbaspirillum seropedicae [Matiollo 2009]
- H102N (10fold reduced activity); Mus musculus [Lee 2006]
- H11N (mutant almost abolishes activity); Mus musculus [Lee 2006]
- H6A (inactive); Salmonella enterica subsp. enterica serovar Dublin [Hennebry 2006]
- H7A (3% of wild-type activity); Herbaspirillum seropedicae [Matiollo 2009]
- H7N (dramatic decrease in activity); Klebsiella pneumoniae [French 2011]
- H92N (dramatic decrease in activity); Klebsiella pneumoniae [French 2011]
- H95A (90% reduced activity); Salmonella enterica subsp. enterica serovar Dublin [Hennebry 2006]
- I16A (mutation at the active sites of HIUase, opens up one end of the channel that transverses the entire tetrameric protein, generating a cavity accessible to the thyroxine molecule and abrogating, at the same time, the enzymatic activity); Danio rerio [Cendron 2011]
- I16A/Y116T (mutations at the active sites of HIUase open up the two ends of the channel that transverses the entire tetrameric protein, generating two cavities accessible to the thyroxine molecule and abrogating, at the same time, the enzymatic activity); Danio rerio [Cendron 2011]
- R41K (about 90% decrease in activity); Klebsiella pneumoniae [French 2011]
- R51E (mutant almost abolishes activity); Mus musculus [Lee 2006]
- R51K (mutant fails to affect activity); Mus musculus [Lee 2006]
- R54E/Y119T (amino acid substitutions, R54E/Y119T, at the active sites of HIUHase, exert weak [125I]-3,3',5-triiodo-l-thyronine([125I]T3) binding activity with a concomitant loss of 5-hydroxyisourate hydrolysis activity); Oncorhynchus mykiss, Branchiostoma japonicum [Yamauchi 2018]
- S108A (about 50% decrease in activity); Klebsiella pneumoniae [French 2011]
- S118A (mutation has no influence on activity); Mus musculus [Lee 2006]
- Y108F (90% reduced activity); Salmonella enterica subsp. enterica serovar Dublin [Hennebry 2006]
- Y114F (22% of wild-type activity); Herbaspirillum seropedicae [Matiollo 2009]
- Y116T (mutation at the active sites of HIUase, opens up one end of the channel that transverses the entire tetrameric protein, generating a cavity accessible to the thyroxine molecule and abrogating, at the same time, the enzymatic activity); Danio rerio [Cendron 2011]
- Y98C (point mutation in the gene encoding mouse HIU hydrolase, Urah, that perturbes uric acid metabolism within the liver. The substitution of cysteine for tyrosine in a conserved helical region results in undetectable protein expression. Mice homozygous for this mutation develop elevated platelet counts secondary to excess thrombopoietin production and hepatomegaly. The majority of homozygous mutant mice also develop hepatocellular carcinoma, and tumor development is accelerated by exposure to radiation); Mus musculus [Stevenson 2010]

Subunits:
- x * 12439, calculated, x * 15000, SDS-PAGE of recombinant protein; Herbaspirillum seropedicae [Matiollo 2009]
- homotetramer (4 * 13000, SDS-PAGE); Salmonella enterica subsp. enterica serovar Dublin [Hennebry 2006]
- homotetramer (4 * 14000, SDS-PAGE); Oncorhynchus mykiss [Kasai 2013]
- homotetramer (size exclusion chromatography); Bacillus subtilis [Jung 2006]
- homotetramer (x-ray crystallography); Danio rerio [Zanotti 2006]
- monomer (1 * 68000, SDS-PAGE); Glycine max [Sarma 1999]
- tetramer; Escherichia coli [Lundberg 2009]
- tetramer (4 * 36600, calculated); Arabidopsis thaliana [Pessoa 2010]
- tetramer (structure variations depends on pH value); Homo sapiens, Chilotilapia rhoadesii [Lundberg 2009]

Molecular weight:
- 12439 Da (x * 12439, calculated, x * 15000, SDS-PAGE of recombinant protein); Herbaspirillum seropedicae [Matiollo 2009]
- 13000 Da (4 * 13000, SDS-PAGE); Salmonella enterica subsp. enterica serovar Dublin [Hennebry 2006]
- 137000 Da (gel filtration); Arabidopsis thaliana [Pessoa 2010]
- 14000 Da (4 * 14000, SDS-PAGE); Oncorhynchus mykiss [Kasai 2013]
- 15000 Da (x * 12439, calculated, x * 15000, SDS-PAGE of recombinant protein); Herbaspirillum seropedicae [Matiollo 2009]
- 36600 Da (4 * 36600, calculated); Arabidopsis thaliana [Pessoa 2010]
- 40000 Da (gel filtration); Oncorhynchus mykiss [Kasai 2013]
- 52000 Da (SDS-PAGE); Salmonella enterica subsp. enterica serovar Dublin [Hennebry 2006]
- 63730 Da (calculated from cDNA sequence); Glycine max [Raychaudhuri 2002]
- 68000 Da (SDS-PAGE, gel filtration); Glycine max [Raychaudhuri 2002]
- 68000 Da (gel filtration); Glycine max [Sarma 1999]

pH optimum:
- 7.5 (assay at); Oncorhynchus mykiss [Kasai 2013]

Temperature optimum:
- 25-27 °C (assay at); Oncorhynchus mykiss [Kasai 2013]

pI:
- estimated value between 5.5-6.0; Homo sapiens, Chilotilapia rhoadesii [Lundberg 2009]
- 8.2 (estimated value); Escherichia coli [Lundberg 2009]

pH stability:
- 3 (below 3.0 separation into monomeric units); Escherichia coli [Lundberg 2009]
- 4.6 (below pH 4.6 separation into monomeric units); Chilotilapia rhoadesii [Lundberg 2009]
- 5 (below pH 5.0 separation into monomeric units); Homo sapiens [Lundberg 2009]

Thermal stability:
- 66.7 °C (melting temperature, below 66.7°C structure stable); Escherichia coli [Lundberg 2009]
- 93 °C (melting temperature, below 93.0°C structure stable); Chilotilapia rhoadesii [Lundberg 2009]
- 97.8 °C (melting temperature, below 97.8°C structure stable); Homo sapiens [Lundberg 2009]

Crystal structure:
- at 4°C by the sitting-drop, vapour diffusion method, using 0.1 M HEPES (pH 7.5), 20% (w/v) PEG 10000; Danio rerio [Zanotti 2006]
- hanging drop vapour diffusion method in 0.1 M sodium cacodylate (pH 6.0), 0.2 M MgCl2, 20% (w/v) polyethylene glycol 3350 at 22°C; Salmonella enterica subsp. enterica serovar Dublin [Hennebry 2006]
- mutants Y116T, I16A/Y116T and mutant I16A/Y116T in complex with thyroxine, to 1.7 A, 2.3 A., and 1.95 A resoultion. Structural comparison of HIUase and transthyretin, TTR. Mutations Y116T and I16A are likely to be crucial events in order to induce, after a gene duplication event, the conversion of the enzyme HIUase into a binding protein, transthyretin. The mutations at the active sites of HIUase open up the two ends of the channel that transverses the entire tetrameric protein, generating two cavities accessible to the thyroxine molecule and abrogating, at the same time, the enzymatic activity; Danio rerio [Cendron 2011]
- to 1.8 A resolution, and modeling of substrate 5-hydroxyisourate into the active site. The four chains of the enzyme come together to form a homotetramer with 222 symmetry. The tetramer is a dimer of dimers, with two protomers arranged to create an extended beta-sheet that makes up the dimerdimer interface; Klebsiella pneumoniae [French 2011]

Cloning:
- cloned and expressed in Escherichia coli; Glycine max [Raychaudhuri 2002]
- expressed in Escherichia coli BL21 (DE3) cells; Danio rerio [Zanotti 2006]
- expressed in Escherichia coli BL21-DE3 cells; Mus musculus [Lee 2006]
- expressed in Escherichia coli Rosetta BL21 cells; Salmonella enterica subsp. enterica serovar Dublin [Hennebry 2006]
- expressed in Escherichia coli strani BL21; Bacillus subtilis [Jung 2006]
- expression in Escherichia coli; Herbaspirillum seropedicae, Arabidopsis thaliana, Klebsiella pneumoniae [Matiollo 2009, Pessoa 2010, French 2011]
- expression in Escherichia coli Rosetta 2(DE3)pLysS; Oncorhynchus mykiss, Branchiostoma japonicum [Yamauchi 2018]
- expression in Escherichia coli strain BL21; Homo sapiens, Chilotilapia rhoadesii [Lundberg 2009]
- His-tagged enzyme expessed in Escherichia coli BL21 (DE3)pLysS; Glycine max [Raychaudhuri 2003]
- phylogenetic analysis, sequence comparisons, quantitative real-time PCR enzyme expression analysis, recombinant expression of soluble His-tagged enzyme in Escherichia coli; Oncorhynchus mykiss [Kasai 2013]

Purification:
- glutathione-agarose 4B in column mode; Bacillus subtilis [Jung 2006]
- glutathione-Sepharose 4B column chromatography; Mus musculus [Lee 2006]
- Q-Sepharose column chromatography; Danio rerio [Zanotti 2006]
- recombinant enzyme; Glycine max [Raychaudhuri 2003, Raychaudhuri 2002]
- recombinant soluble His-tagged enzyme from Escherichia coli by metal affinity chromatography; Oncorhynchus mykiss [Kasai 2013]
- Superose-12 gel filtration and HiTrap SP column chromatography; Salmonella enterica subsp. enterica serovar Dublin [Hennebry 2006]

Application:
- medicine (point mutation Y98Cin the gene encoding mouse HIU hydrolase, Urah, results in undetectable protein expression. Mice homozygous for this mutation develop elevated platelet counts secondary to excess thrombopoietin production and hepatomegaly. The majority of homozygous mutant mice also develop hepatocellular carcinoma, and tumor development is accelerated by exposure to radiation); Mus musculus [Stevenson 2010]

Names used:
- 5-HIUase; Salmonella enterica subsp. enterica serovar Dublin [Richardson 2015]
- 5-hydroxyisourate hydrolase; Glycine max, Bacillus subtilis, Salmonella enterica subsp. enterica serovar Dublin, Danio rerio, Mus musculus, Oncorhynchus mykiss, Branchiostoma japonicum [Sarma 1999, Jung 2006, Hennebry 2006, Zanotti 2006, Lee 2006, Kasai 2013, Richardson 2015, Yamauchi 2018]
- ecTRP; Escherichia coli [Lundberg 2009]
- HIU; Klebsiella pneumoniae [French 2011]
- HIU hydrolase; Mus musculus [Lee 2006]
- HIUase; Danio rerio [Zanotti 2006, Cendron 2011]
- HIUHase; Glycine max, Bacillus subtilis, Mus musculus, Oncorhynchus mykiss, Branchiostoma japonicum [Raychaudhuri 2003, Raychaudhuri 2002, Jung 2006, Lee 2006, Kasai 2013, Yamauchi 2018]
- HIUHase 1; Oncorhynchus mykiss [Kasai 2013]
- hTTR; Homo sapiens [Lundberg 2009]
- hydroxyisourate hydrolase; Glycine max [Raychaudhuri 2003, Raychaudhuri 2002, Sarma 1999]
- PucM; Bacillus subtilis [Jung 2006]
- sbTTR; Chilotilapia rhoadesii [Lundberg 2009]
- TLP; Salmonella enterica subsp. enterica serovar Dublin [Hennebry 2006]
- transthyretin; Homo sapiens, Chilotilapia rhoadesii [Lundberg 2009]
- transthyretin-like protein; Salmonella enterica subsp. enterica serovar Dublin [Hennebry 2006]
- transthyretin-related protein; Mus musculus, Escherichia coli [Lee 2006, Lundberg 2009]
- transthyretin-related protein (TRP); Bacillus subtilis [Jung 2006]
- TRP; Mus musculus [Lee 2006]
- TTL; Arabidopsis thaliana [Pessoa 2010]
- Urah; Mus musculus [Stevenson 2010]

References:
[Raychaudhuri 2003] Raychaudhuri, A.; Tipton, P.A. A familiar motif in a new context: the catalytic mechanism of hydroxyisourate hydrolase (2003), Biochemistry, 42, 6848-6852.
[Raychaudhuri 2002] Raychaudhuri, A.; Tipton, P.A. Cloning and expression of the gene for soybean hydroxyisourate hydrolase. Localization and implications for function and mechanism (2002), Plant Physiol., 130, 2061-2068.
[Sarma 1999] Sarma, A.D.; Serfozo, P.; Kahn, K.; Tipton, P.A. Identification and purification of hydroxyisourate hydrolase, a novel ureide-metabolizing enzyme (1999), J. Biol. Chem., 274, 33863-33865.
[Jung 2006] Jung, D.K.; Lee, Y.; Park, S.G.; Park, B.C.; Kim, G.H.; Rhee, S. Structural and functional analysis of PucM, a hydrolase in the ureide pathway and a member of the transthyretin-related protein family (2006), Proc. Natl. Acad. Sci. USA, 103, 9790-9795.
[Hennebry 2006] Hennebry, S.C.; Law, R.H.; Richardson, S.J.; Buckle, A.M.; Whisstock, J.C. The crystal structure of the transthyretin-like protein from Salmonella dublin, a prokaryote 5-hydroxyisourate hydrolase (2006), J. Mol. Biol., 359, 1389-1399.
[Zanotti 2006] Zanotti, G.; Cendron, L.; Ramazzina, I.; Folli, C.; Percudani, R.; Berni, R. Structure of zebra fish HIUase: insights into evolution of an enzyme to a hormone transporter (2006), J. Mol. Biol., 363, 1-9.
[Lee 2006] Lee, Y.; Park, B.C.; Lee, d.o..H.; Bae, K.H.; Cho, S.; Lee, C.H.; Lee, J.S.; Myung, P.K.; Park, S.G. Mouse transthyretin-related protein is a hydrolase which degrades 5-hydroxyisourate, the end product of the uricase reaction (2006), Mol. Cell, 22, 141-145.
[Lundberg 2009] Lundberg, E.; Olofsson, A.; Westermark, G.T.; Sauer-Eriksson, A.E. Stability and fibril formation properties of human and fish transthyretin, and of the Escherichia coli transthyretin-related protein (2009), FEBS J., 276, 1999-2011.
[Matiollo 2009] Matiollo, C.; Vernal, J.; Ecco, G.; Bertoldo, J.B.; Razzera, G.; de Souza, E.M.; Pedrosa, F.O.; Terenzi, H. A transthyretin-related protein is functionally expressed in Herbaspirillum seropedicae (2009), Biochem. Biophys. Res. Commun., 387, 712-716.
[Pessoa 2010] Pessoa, J.; Sarkany, Z.; Ferreira-da-Silva, F.; Martins, S.; Almeida, M.; Li, J.; Damas, A. Functional characterization of Arabidopsis thaliana transthyretin-like protein (2010), BMC Plant Biol., 10, 30.
[Stevenson 2010] Stevenson, W.S.; Hyland, C.D.; Zhang, J.G.; Morgan, P.O.; Willson, T.A.; Gill, A.; Hilton, A.A.; Viney, E.M.; Bahlo, M.; Masters, S.L.; Hennebry, S.; Richardson, S.J.; Nicola, N.A.; Metcalf, D.; Hilton, D.J.; Roberts, A.W.; Alexander, W.S. Deficiency of 5-hydroxyisourate hydrolase causes hepatomegaly and hepatocellular carcinoma in mice (2010), Proc. Natl. Acad. Sci. USA, 107, 16625-16630.
[French 2011] French, J.B.; Ealick, S.E. Structural and kinetic insights into the mechanism of 5-hydroxyisourate hydrolase from Klebsiella pneumoniae (2011), Acta Crystallogr. Sect. D, 67, 671-677.
[Cendron 2011] Cendron, L.; Ramazzina, I.; Percudani, R.; Rasore, C.; Zanotti, G.; Berni, R. Probing the evolution of hydroxyisourate hydrolase into transthyretin through active-site redesign (2011), J. Mol. Biol., 409, 504-512.
[Kasai 2013] Kasai, K.; Nishiyama, N.; Yamauchi, K. Characterization of Oncorhynchus mykiss 5-hydroxyisourate hydrolase/transthyretin superfamily: evolutionary and functional analyses (2013), Gene, 531, 326-336.
[Richardson 2015] Richardson, S. Tweaking the structure to radically change the function The evolution of transthyretin from 5-hydroxyisourate hydrolase to triiodothyronine distributor to thyroxine distributor (2015), Front. Endocrinol. (Lausanne), 5, 245 .
[Yamauchi 2018] Yamauchi, K.; Kasai, K. Sequential molecular events of functional trade-offs in 5-hydroxyisourate hydrolase before and after gene duplication led to the evolution of transthyretin during chordate diversification (2018), J. Mol. Evol., 86, 457-469 .